MNXR155223: Chlorophyll Mg dechelatase

Reaction: pheophytin a (MNXM1363632) + Mg(2+) (MNXM653) = Chlorophyll a (MNXM736583)
Not balanced or not checked.

The same reaction in each source database:
- BiGG CHLADMT_1 (Chlorophyll Mg dechelatase): Magnesium + Pheophytin a = 2 H+ + Chlorophyll a
